References for Ion-selective Crown-ether Crystal Pore (IS-CE-P) Family (TC 1.D.184)

He, L., T. Zhang, C. Zhu, T. Yan, and J. Liu. (2023). Crown Ether-Based Ion Transporters in Bilayer Membranes. Chemistry. [Epub: Ahead of Print]
Xin, P., Z. Jiu, L. Shi, Y. Shu, Y. Song, and Y. Sun. (2025). Crown-Ether-Based Artificial K Selective Ionic Filter. Chembiochem 26: e202400789.
Ye, T., G. Hou, W. Li, C. Wang, K. Yi, N. Liu, J. Liu, S. Huang, and J. Gao. (2021). Artificial sodium-selective ionic device based on crown-ether crystals with subnanometer pores. Nat Commun 12: 5231.